MNXR119344: reaction in the MetaNetX namespace

Reaction: 12,13beta-epoxy-16beta-hydroxy-beta-amyrin = monodeglucosyl des-acyl avenacin A
Not balanced or not checked.
Compounds:
- 12,13beta-epoxy-16beta-hydroxy-beta-amyrin (MNXM146862; metacycM:CPD-16622), C30H50O3, charge 0, SMILES CC1(C)CC[C@@]2(C)[C@@H](C1)[C@@]13O[C@@H]1C[C@@H]1[C@@]4(C)CC[C@H](O)C(C)(C)[C@@H]4CC[C@@]1(C)[C@]3(C)C[C@@H]2O
- monodeglucosyl des-acyl avenacin A (MNXM148358; metacycM:CPD-16625), C41H66O15, charge 0, SMILES C[C@]1(CO)[C@@H]2CC[C@]3(C)[C@H](C[C@H]4O[C@]45[C@@H]4C[C@@](C)(C=O)[C@@H](O)C[C@]4(C)[C@@H](O)C[C@]53C)[C@@]2(C)CC[C@@H]1O[C@@H]1OC[C@H](O)[C@H](O)[C@H]1O[C@@H]1O[C@H](CO)[C@@H](O)[C@H](O)[C@H]1O

The same reaction in each source database:
- MetaCyc RXN-15392: 12,13beta-epoxy-16beta-hydroxy-beta-amyrin => monodeglucosyl des-acyl avenacin A
- ModelSEED rxn40845: 12,13beta-epoxy-16beta-hydroxy-beta-amyrin = monodeglucosyl des-acyl avenacin A
